Subunit: FIBCD1
Organism: Homo sapiens

Complexes listed under this subunit:
FIBCD1 x2 [PDB; PDB:4m7h, PDB:6zr0, PDB:6zqx, PDB:6zqr, PDB:4m7f, PDB:6zr3, PDB:6zr4, PDB:6zqy]